MNXR174873: ATP phosphohydrolase (disaccharide-importing)

Reaction: H(+) [side 1] + ADP [side 1] + lactulose [side 1] + phosphate [side 1] = ATP [side 1] + lactulose [side 2] + H2O [side 1]
Mass and charge balanced. Transport between compartments.
EC numbers: 3.6.3.18 (Transferred entry: 7.5.2.2)

The same reaction in each source database:
- ModelSEED rxn18554 (ATP phosphohydrolase (disaccharide-importing); 3.6.3.18-RXN.ce.metaexp.CPD-3561_CPD-3561; oligosaccharide-transporting ATPase): H2O [inside] + ATP [inside] + Lactulose [outside] = ADP [inside] + Phosphate [inside] + H+ [inside] + Lactulose [inside]
